Hexachlorobenzene
Oreochromis niloticus, Comparative Toxicogenomics Database, MeSH D006581

Interactions in context:
- [Hexachlorobenzene co-treated with Hexachlorocyclohexane co-treated with Polychlorinated Biphenyls co-treated with 2,4-dichlorophenol co-treated with 2,4,6-trichlorophenol] results in increased expression of CYP1A protein (PMID 16152969)
